decamethrin
Channa punctata, Comparative Toxicogenomics Database, MeSH C017180

Decamethrin results in decreased activity of protein:
- CAT (PMID 21801715)

Decamethrin results in increased activity of protein:
- GSR (PMID 21801715)

Decamethrin results in increased expression of protein:
- HSP70 (PMID 21801715)
